Pathway: FMN biosynthesis
Organism: Methanoculleus marisnigri (strain ATCC 35101 / DSM 1498 / JR1)

Class: Cofactor biosynthesis

Sub-pathway: FMN from riboflavin (CTP route)
Step 1 of 1: Riboflavin kinase, gene ribK (Memar_2359), UniProt A3CY32, EC 2.7.1.161
  riboflavin + CTP = CDP + FMN + H(+) [RHEA:25021]
  Cofactors: Mg(2+)
  Function: Catalyzes the CTP-dependent phosphorylation of riboflavin (vitamin B2) to form flavin mononucleotide (FMN).
